Molybdopterin biosynthesis in Pelotomaculum thermopropionicum (strain DSM 13744 / JCM 10971 / SI)

Class: Cofactor biosynthesis

Member: GTP 3',8-cyclase, gene moaA (PTH_2623), UniProt A5CYZ0, EC 4.1.99.22
  GTP + AH2 + S-adenosyl-L-methionine = (8S)-3',8-cyclo-7,8-dihydroguanosine 5'-triphosphate + 5'-deoxyadenosine + L-methionine + A + H(+) [RHEA:49576]
  Cofactors: [4Fe-4S] cluster
  Function: Catalyzes the cyclization of GTP to (8S)-3',8-cyclo-7,8-dihydroguanosine 5'-triphosphate.
  Evidence for the pathway: by sequence model
Member: Cyclic pyranopterin monophosphate synthase, gene moaC (PTH_2609), UniProt A5CZ07, EC 4.6.1.17
  (8S)-3',8-cyclo-7,8-dihydroguanosine 5'-triphosphate = cyclic pyranopterin phosphate + diphosphate [RHEA:49580]
  Evidence for the pathway: by sequence model
